Reaction: UDPglucose + Caffeate <-> UDP + Caffeic acid 3-glucoside (SABIO-RK)
MetaNetX Reaction: MNXR144381

Arabidopsis thaliana: phenol beta-glucosyltransferase (EC 2.4.1.35), UGT71C1 (O82381). Source: Regioselectivity of glucosylation of caffeic acid by a UDP-glucose:glucosyltransferase is maintained in planta (PMID 12741958).
  - Caffeate + UDPglucose => Caffeic acid 3-glucoside + UDP; rate law Michaelis-Menten; recombinant; pH 7, 30 °C; kcat/Km(Caffeate) 910 M^-1 s^-1, Km(Caffeate) 0.00032 M, concentration(UDPglucose) 0.005 M, concentration(unknown compound) 0.005 mg/ml, concentration(Caffeate) 0 to 0.005 M